Left side:
- a 2-acylglycerol [2-monoglyceride]: CHEBI:17389; formula C4H7O4R, charge 0; SMILES [1*]C(=O)OC(CO)CO
- ATP [ATP(4−)]: CHEBI:30616; formula C10H12N5O13P3, charge -4; SMILES Nc1ncnc2c1ncn2[C@@H]1O[C@H](COP(=O)([O-])OP(=O)([O-])OP(=O)([O-])[O-])[C@@H](O)[C@H]1O
Right side:
- a 2-acyl-sn-glycerol 3-phosphate [2-acyl-sn-glycero-3-phosphate(2−)]: CHEBI:64982; formula C4H6O7PR, charge -2; SMILES *C(=O)O[C@H](CO)COP(=O)([O-])[O-]
- ADP [ADP(3−)]: CHEBI:456216; formula C10H12N5O10P2, charge -3; SMILES Nc1ncnc2c1ncn2[C@@H]1O[C@H](COP(=O)([O-])OP(=O)([O-])[O-])[C@@H](O)[C@H]1O
- H(+) [hydron]: CHEBI:15378; formula H, charge 1; SMILES [H+]
Reaction SMILES (left to right): [1*]C(=O)OC(CO)CO.NC1=NC=NC2=C1N=CN2[C@@H]1O[C@H](COP(=O)([O-])OP(=O)([O-])OP(=O)([O-])[O-])[C@@H](O)[C@H]1O>>*C(=O)O[C@H](CO)COP(=O)([O-])[O-].NC1=NC=NC2=C1N=CN2[C@@H]1O[C@H](COP(=O)([O-])OP(=O)([O-])[O-])[C@@H](O)[C@H]1O.[H+]
Status: approved, chemically balanced.

Enzymes curated in Swiss-Prot (5 proteins, 5 organisms):
- Homo sapiens (Human): AGK, Acylglycerol kinase, mitochondrial (Q53H12; physiological direction left-to-right; experimental; PMID:15939762)
- Danio rerio (Zebrafish) (Brachydanio rerio): agk, Acylglycerol kinase, mitochondrial (Q7ZW00; physiological direction left-to-right; by similarity)
- Mus musculus (Mouse): Agk, Acylglycerol kinase, mitochondrial (Q9ESW4; physiological direction left-to-right; by similarity)
- Pongo abelii (Sumatran orangutan) (Pongo pygmaeus abelii): AGK, Acylglycerol kinase, mitochondrial (Q5RED7; physiological direction left-to-right; by similarity)
- Xenopus laevis (African clawed frog): agk, Acylglycerol kinase, mitochondrial (Q7ZYJ3; physiological direction left-to-right; by similarity)

Literature: PMID:15939762

These participants make up RHEA:39847: a 2-acylglycerol + ATP = a 2-acyl-sn-glycerol 3-phosphate + ADP + H(+)
Gene Ontology function: GO:0047620 acylglycerol kinase activity
Specific form of: a monoacylglycerol + ATP = a monoacyl-sn-glycero-3-phosphate + ADP + H(+) (RHEA:19293)
General form of 2 reaction(s):
- 2-(5Z,8Z,11Z,14Z-eicosatetraenoyl)-glycerol + ATP = 2-(5Z,8Z,11Z,14Z-eicosatetraenoyl)-sn-glycero-3-phosphate + ADP + H(+) (RHEA:43316)
- 2-(9Z-octadecenoyl)-glycerol + ATP = 2-(9Z-octadecenoyl)-sn-glycero-3-phosphate + ADP + H(+) (RHEA:63328)
